MNXR134133: L-amino-acid oxidase

Reaction: L-leucine (MNXM1106761) + O2 (MNXM735438) + H2O (WATER) = 4-methyl-2-oxopentanoate (MNXM404) + NH4(+) (MNXM729302) + H2O2 (MNXM732620)
Mass and charge balanced.
EC numbers: 1.4.3.2 (L-amino-acid oxidase)

The same reaction in each source database:
- Rhea 60996: L-leucine + O2 + H2O = 4-methyl-2-oxopentanoate + H2O2 + NH4(+)
- SABIO-RK 9943: H2O + L-Leucine + O2 = NH3 + H2O2 + 4-Methyl-2-oxopentanoate
